KTR5 (SGD:S000004974)
Organism: Saccharomyces cerevisiae S288C
Type: Gene Ontology causal activity model

Annotated activities:
- KTR5 has mannosyltransferase activity [sequence similarity: PMID 9090056]
- KTR5 acts in protein O-linked glycosylation via mannose [mutant phenotype: PMID 9090056]
Other statements:
- KTR5 (located in Golgi apparatus) [sequence similarity: PMID 9090056]
- KTR5 (located in endoplasmic reticulum) [high throughput direct assay: PMID 26928762]